carbon disulfide oxidation II (aerobic)

Source: MetaCyc pathway diagram

Identifier: PWY-5336

Processes:
1. 2 NADH + O2 + carbon disulfide + 2 H+ => hydrogen sulfide + carbonyl sulfide + 2 NAD+ + H2O
   catalysed by: carbon disulfide oxygenase
2. H2O + carbonyl sulfide => hydrogen sulfide + CO2
   catalysed by: CA-I [extracellular region]; Cos; Csh
